GORASP2: innate immunity interactions
Curated in InnateDB. Organism: Homo sapiens.

- AES interacts with GORASP2 (physical association). two hybrid, PMID 25416956
- CD83 interacts with GORASP2 (physical association; CD83 dna). anti bait coimmunoprecipitation, dendritic cell, peripheral blood mononuclear cell, PMID 25701785
- Phosphorylation of GORASP2 by MAPK1 (phosphorylation; MAPK1 as enzyme, GORASP2 as enzyme target). protein kinase assay, PMID 11408587